# Indolapril hydrochloride (USAN)
KEGG drug D03756

Properties:
* Formula: C24H34N2O5. HCl
* Exact mass: 466.2235
* Mol weight: 466.9981

Efficacy:
* Antihypertensive, Angiotensin-converting enzyme inhibitor

Targets:
* ACE (CD143)

Pathways of the targets:
* Renin-angiotensin system (hsa04614)

Interactions:
* Drug interaction

Class:
* Cardiovascular agent
* DG01925  Renin-angiotensin system inhibitor
* DG01501  Angiotensin-converting enzyme inhibitor
* DG03231  Antihypertensive
* DG01501  Angiotensin-converting enzyme inhibitor

Classification:
* Drug groups > Cardiovascular agent > DG01925  Renin-angiotensin system inhibitor > DG01501  Angiotensin-converting enzyme inhibitor
* Drug groups > Cardiovascular agent > DG03231  Antihypertensive > DG01501  Angiotensin-converting enzyme inhibitor
* Target-based classification of drugs > Enzymes > Hydrolases (EC3) > Peptidyl-dipeptidases > ACE (CD143)

Cross-references:
* CAS: 80828-32-6
* PubChem: 17397845
* LigandBox: D03756
